MIBiG BGC0001901: tricholignan A

Organism: Trichoderma harzianum (NCBI taxon 5544)
Biosynthetic class: PKS
Locus: JOKZ01000220.1, positions 22000-57165
Annotation: completeness unknown, quality questionable, entry retired (Duplicate of BGC0001854).

Compounds
tricholignan A

Genes, in cluster order
THAR02_06934 (KKP00962.1; 1436 aa, + strand): hypothetical protein. predicted role: transport
THAR02_06935 (KKP00963.1; 2383 aa, - strand): fatty acid synthase S-acetyltransferase. predicted role: biosynthetic; domain order PKS_KS(Iterative-KS) - PKS_AT - PKS_DH - PKS_ER - PKS_KR
THAR02_06936 (KKP00964.1; 373 aa, + strand): hypothetical protein. domain order Thioesterase
THAR02_06937 (KKP00965.1; 412 aa, + strand): FAD dependent oxidoreductase. predicted role: other
THAR02_06938 (KKP00966.1; 1730 aa, + strand): RADS2 nonreducing polyketide synthase. predicted role: biosynthetic; domain order SAT - PKS_KS(Iterative-KS) - PKS_AT - PT - ACP
THAR02_06939 (KKP00967.1; 280 aa, - strand): hypothetical protein
THAR02_06940 (KKP00968.1; 313 aa, + strand): hypothetical protein. predicted role: biosynthetic, additional
THAR02_06941 (KKP00969.1; 485 aa, - strand): methyltransferase domain-containing protein. predicted role: biosynthetic, additional; domain order PP-binding - cMT
THAR02_06942 (KKP00970.1; 445 aa, + strand): hypothetical protein. predicted role: biosynthetic, additional

References: PMID 30842286

See also: BGC0001854